Gata3: innate immunity interactions
Curated in InnateDB. Organism: Mus musculus.

- Gata3 physically associates with Il7r gene (physical association; Il7r DNA). chromatin immunoprecipitation assay, T cell, spleen, PMID 23708251
- Gata3 physically associates with Med1 (physical association). pull down, PMID 11724781
- Gata3 physically associates with Myc gene (physical association; Myc DNA). chromatin immunoprecipitation assay, T cell, spleen, PMID 23708251
- Gata3 physically associates with Trac enhancer (physical association; Trac DNA). chromatin immunoprecipitation assay, thymocyte, PMID 19596981
- Pcgf2 (Mel-18) physically associates with the Gata3 promoter (physical association). chromatin immunoprecipitation assay, T-helper 2 cell, PMID 21624129
- Pcgf2 physically associates with Gata3 promoter (physical association). chromatin immunoprecipitation assay, T-helper 2 cell, spleen, PMID 21624129